Reaction: D-xylulose (MNXM1371292) = D-ribulose (MNXM1371690)
Mass and charge balanced.
Compounds:
- D-xylulose (MNXM1371292; chebi:17140), C5H10O5, charge 0, SMILES O=C(CO)[C@@H](O)[C@H](O)CO
- D-ribulose (MNXM1371690; chebi:17173), C5H10O5, charge 0, SMILES O=C(CO)[C@H](O)[C@H](O)CO

The same reaction in each source database:
- Rhea: D-ribulose = D-xylulose

Names: D-tagatose 3-epimerase
EC numbers: 5.1.3.31 (D-tagatose 3-epimerase)
Source identifiers: Rhea 51544
MetaNetX MNXR169705
